MNXR146331: ribonucleoside-diphosphate reductase (CDP) (glutaredoxin)

Reaction: CDP (MNXM1102191) + glutaredoxin (reduced) (MNXM741339) = dCDP (MNXM411) + glutaredoxin (oxidized) (MNXM729081) + H2O (WATER)
Not balanced or not checked.
Compounds:
- CDP (MNXM1102191; chebi:58069), C9H12N3O11P2, charge -3, SMILES NC1=NC(=O)N([C@@H]2O[C@H](COP(=O)([O-])OP(=O)([O-])[O-])[C@@H](O)[C@H]2O)C=C1
- glutaredoxin (reduced) (MNXM741339; seedM:cpd15481)
- dCDP (MNXM411; chebi:58593), C9H12N3O10P2, charge -3, SMILES NC1=NC(=O)N([C@H]2C[C@H](O)[C@@H](COP(=O)([O-])OP(=O)([O-])[O-])O2)C=C1
- glutaredoxin (oxidized) (MNXM729081; seedM:cpd15480)
- H2O (WATER; mnx:WATER), H2O, charge 0, SMILES [H]O[H]

The same reaction in each source database:
- ModelSEED rxn09233 (ribonucleoside-diphosphate reductase (CDP) (glutaredoxin); RNDR3b): CDP + glutaredoxin (reduced) = H2O + dCDP + glutaredoxin (oxidized)
